Reaction: NADH + 18-Carbamoyl-3,5,7,9,11,13,15,17-octaoxo-octadecanoyl-[acp] = 18-Carbamoyl-9-hydroxy-3,5,7,11,13,15,17-octaoxo-octadecanoyl-[acp] + NAD(+)
Not balanced or not checked.
Compounds:
- NADH (MNXM10; chebi:57945), C21H27N7O14P2, charge -2, SMILES NC(=O)C1=CN([C@@H]2O[C@H](COP(=O)([O-])OP(=O)([O-])OC[C@H]3O[C@@H](N4C=NC5=C4N=CN=C5N)[C@H](O)[C@@H]3O)[C@@H](O)[C@H]2O)C=CC1
- 18-Carbamoyl-3,5,7,9,11,13,15,17-octaoxo-octadecanoyl-[acp] (MNXM7594; chebi:31060), C19H20NO10S*, charge 0, SMILES [*]SC(=O)CC(=O)CC(=O)CC(=O)CC(=O)CC(=O)CC(=O)CC(=O)CC(=O)CC(N)=O
- 18-Carbamoyl-9-hydroxy-3,5,7,11,13,15,17-octaoxo-octadecanoyl-[acp] (MNXM8351; chebi:31061), C19H22NO10S*, charge 0, SMILES [*]SC(=O)CC(=O)CC(=O)CC(=O)CC(O)CC(=O)CC(=O)CC(=O)CC(=O)CC(N)=O
- NAD(+) (MNXM8; chebi:57540), C21H26N7O14P2, charge -1, SMILES NC(=O)C1=CC=C[N+]([C@@H]2O[C@H](COP(=O)([O-])OP(=O)([O-])OC[C@H]3O[C@@H](N4C=NC5=C4N=CN=C5N)[C@H](O)[C@@H]3O)[C@@H](O)[C@H]2O)=C1

The same reaction in each source database:
- ModelSEED: NADH + H+ + 18-Carbamoyl-3,5,7,9,11,13,15,17-octaoxo-octadecanoyl-[acp] = NAD + 18-Carbamoyl-9-hydroxy-3,5,7,11,13,15,17-octaoxo-octadecanoyl-[acp]

Names: R06642
EC numbers: 1.1.1.-
Source identifiers: ModelSEED rxn07132
MetaNetX MNXR135512
